# hspR regulon

Organism: Corynebacterium glutamicum ATCC 13032
Source: CoryneRegNet 7

Repressed targets (8):
- clpB (cg3079): site cttgagtggaacatactcaac and attgactgcggtccactcaat, experimental + predicted, PMID 15231814, 10027969, 19202085, 19270092
- cg2152: site attgagtcgcagtgactcaag, experimental, PMID 15231814, 15049827
- groEL (cg3011): predicted, PMID 15231814
- cg3078: experimental, PMID 15231814, 10027969, 19202085, 19270092
Operon starting at cg3100
  - hspR (cg3097): experimental + predicted, PMID 15231814, 19202085, 19270092
  - dnaJ (cg3098): experimental + predicted, PMID 15231814, 19202085, 19270092
  - grpE (cg3099): experimental + predicted, PMID 15231814, 19202085, 19270092
  - dnaK (cg3100): site cttgagtcaggcaggctcaat, experimental + predicted, PMID 15231814, 19202085, 19270092

Regulator gene: cg3097
